SNARE complex (Vamp2, Snap25, Stx1a, Cplx1)
Rattus norvegicus, CORUM

SNARE (N-ethylmaleimide-sensitive factor attachment protein receptor) complexes are responsible for membrane fusion in the secretory pathway.

Functions: vesicle fusion; synaptic vesicle transport; synaptic vesicle exocytosis
Cell line: brain
Purification: far western blotting
Reference: PMID 15975093

Subunits (4):
- Vamp2 (vesicle-associated membrane protein 2): Vesicle-associated membrane protein 2
- Stx1a (syntaxin 1A): Syntaxin-1A
- Snap25 (synaptosome associated protein 25): Synaptosomal-associated protein 25
- Cplx1 (complexin 1): Complexin-1
